A KEGG ortholog group

Pathways
  Spinocerebellar ataxia (map05017)

Diseases
  Spinocerebellar ataxia (SCA) (H00063)

Functional classification
  KEGG Orthology (KO) > Brite Hierarchies > Protein families: signaling and cellular processes > Ion channels
  Ion channels > Voltage-gated cation channels > Potassium channel, voltage-gated (Kv)

This ortholog is potassium voltage-gated channel Shaw-related subfamily C member 3.
KEGG ortholog K04889
Symbol: KCNC3, KV3.3

Genes in model organisms
  Homo sapiens (human): KCNC3
  Mus musculus (house mouse): Kcnc3
  Rattus norvegicus (rat): Kcnc3
  Danio rerio (zebrafish): kcnc3a, kcnc3b

Cross-references
  GO: 0005251
  TC: 1.A.1.2.13

References
  Waters MF et al. Mutations in voltage-gated potassium channel KCNC3 cause degenerative and developmental central nervous system phenotypes. Nat Genet 38:447-51 (2006) doi:10.1038/ng1758
  Rae JL and Shepard AR. Kv3.3 potassium channels in lens epithelium and corneal endothelium. Exp Eye Res 70:339-48 (2000) doi:10.1006/exer.1999.0796
